PIDDosome
Signalling relations curated in SPIKE. Organism: Homo sapiens.
Apoptotic complex formed by PIDD, RAIDD binds and activates casp2 

- Complex with members: CRADD, PIDD1, CASP2